PRIC285: innate immunity interactions
Curated in InnateDB. Organism: Homo sapiens.

BMI1 physically associates with PRIC285 (HELZ2) (physical association). coimmunoprecipitation, epithelial cell, prostate gland, PMID 24457600